Adamts14 (MGI:MGI:2179942)
Organism: Mus musculus
Type: Gene Ontology causal activity model

Annotated activities:
- Adamts14 acts causally upstream of or within collagen fibril organization [direct assay: PMID 11741898]
- Adamts14 has peptidase activity [direct assay: PMID 11741898]
Other statements:
- Adamts14 (located in extracellular region) [direct assay: PMID 11741898]